Demonstration of Tether Strategy: Synthesis of EPO(114–166)
The Winding Pathway to Erythropoietin Along the Chemistry–Biology Frontier: A Success At Last. Rebecca M. Wilson, et al. Angew Chem Int Ed Engl. ;52(30):7646-7665. PMC4729195, S9

Demonstration of Tether Strategy: Synthesis of EPO(114–166). K = Lys(ivDde).
